MNXR155358: Cromite transport via diffusion extracellular to periplasm

Reaction: Chromite (MNXM1092735) [side 1] = Chromite (MNXM1092735) [side 2]
Mass and charge balanced. Transport between compartments.

The same reaction in each source database:
- BiGG CRO2tex (Cromite transport via diffusion extracellular to periplasm): Chromite [periplasm] = Chromite [extracellular]
- BiGG CRO2tpp (Chromite transport periplasm to cytoplasm): Chromite [cytosol] = Chromite [periplasm]
- BiGG EX_cro2_e (Chromite exchange): Chromite [model boundary] = Chromite [extracellular]
